MNXR138177: Chloride transport via iodide countertransport

Reaction: 2 iodide (MNXM1371248) [side 1] + chloride (MNXM735978) [side 2] = 2 iodide (MNXM1371248) [side 2] + chloride (MNXM735978) [side 1]
Mass and charge balanced. Transport between compartments.
Compounds:
- iodide (MNXM1371248; chebi:16382), I, charge -1, SMILES [I-]
- chloride (MNXM735978; chebi:17996), Cl, charge -1, SMILES [Cl-]

The same reaction in each source database:
- BiGG CLI2tex (Chloride transport via iodide countertransport): Chloride [cytosol] + 2 I c [extracellular] = Chloride [extracellular] + 2 I c [cytosol]
- VMH CLI2tex: Chloride [extracellular] + 2 iodide [cytosol] => Chloride [cytosol] + 2 iodide [extracellular]
